Organism: Escherichia coli K-12 MG1655
Source: ECMDB

Reactions of these enzymes among the pathway's metabolites
1. Galactaric acid => Water + 5-dehydro-4-deoxy-D-glucarate(2−); enzyme: D-galactarate dehydratase (garD)
2. 5-dehydro-4-deoxy-D-glucarate(2−) => Pyruvic acid + Tartronate semialdehyde; enzyme: 2-hydroxy-3-oxopropionate reductase (garR), 5-keto-4-deoxy-D-glucarate aldolase (garL)
3. Tartronate semialdehyde + Hydrogen Ion + NADPH => NADP + Glyceric acid; enzyme: 2-hydroxy-3-oxopropionate reductase (garR)
4. Glyceric acid + Adenosine triphosphate => Hydrogen ion + Adenosine diphosphate + 2-Phosphoglyceric acid + ADP; enzyme: Glycerate kinase 2 (garK)
5. 2-Phosphoglyceric acid <=> Water + Phosphoenolpyruvic acid; enzyme: Enolase (eno)
6. Phosphoenolpyruvic acid => Water + 2-Phosphoglyceric acid; enzyme: Enolase (eno)
7. Phosphoenolpyruvic acid + Adenosine monophosphate + Phosphate + 2 Hydrogen Ion => Adenosine triphosphate + Water + Pyruvic acid; enzyme: Phosphoenolpyruvate synthase (ppsA)
8. Water + Adenosine triphosphate + Pyruvic acid => Adenosine monophosphate + Phosphate + 2 Hydrogen Ion + Phosphoenolpyruvic acid; enzyme: Phosphoenolpyruvate synthase (ppsA)
9. Phosphoenolpyruvic acid + Adenosine diphosphate + Hydrogen ion + ADP => Adenosine triphosphate + Pyruvic acid; enzyme: Pyruvate kinase I (pykF), Pyruvate kinase II (pykA)
10. Phosphoenolpyruvic acid + Adenosine diphosphate + Hydrogen Ion => Adenosine triphosphate + Pyruvic acid; enzyme: Pyruvate kinase I (pykF), Pyruvate kinase II (pykA)
11. Glyceric acid + Adenosine triphosphate => Hydrogen Ion + Adenosine diphosphate + 2-Phosphoglyceric acid; enzyme: Glycerate kinase 2 (garK)
12. Glucaric acid => 5-dehydro-4-deoxy-D-glucarate(2−) + Water; enzyme: Glucarate dehydratase (gudD)

Proteins
2-hydroxy-3-oxopropionate reductase (garR, b3125, P0ABQ2); 5-keto-4-deoxy-D-glucarate aldolase (garL, b3126, P23522); D-galactarate dehydratase (garD, b3128, P39829); Enolase (eno, b2779, P0A6P9); Glucarate dehydratase (gudD, b2787, P0AES2); Glycerate kinase 2 (garK, b3124, P23524); Phosphoenolpyruvate synthase (ppsA, b1702, P23538); Probable galactarate transporter (garP, Z4479, P0AA81); Probable glucarate transporter (gudP, b2789, Q46916); Pyruvate kinase I (pykF, b1676, P0AD61); Pyruvate kinase II (pykA, b1854, P21599)

Metabolites
2-Dehydro-3-deoxy-D-glucarate; 2-Phosphoglyceric acid; 5-dehydro-4-deoxy-D-glucarate(2−); ADP; Acetyl-CoA; Adenosine monophosphate; Adenosine triphosphate; Carbon dioxide; Coenzyme A; Galactaric acid; Glucaric acid; Glyceric acid; Hydrogen ion; NAD; NADH; NADP; NADPH; Phosphate; Phosphoenolpyruvic acid; Pyruvic acid; Tartronate semialdehyde; Water

Pathway: superpathway of D-glucarate and D-galactarate degradation (PW000795)